Reaction: 3-phenylpropanoate,NADH:oxygen oxidoreductase (2,3-hydroxylating)
KEGG reaction R06782

[Equation]
Phenylpropanoate + Oxygen + NADH + H+ <=> cis-3-(Carboxy-ethyl)-3,5-cyclo-hexadiene-1,2-diol + NAD+

[Compounds]
NAD+ (C00003, C21H28N7O14P2)
NADH (C00004, C21H29N7O14P2)
Oxygen (C00007, O2)
H+ (C00080, H)
Phenylpropanoate (C05629, C9H10O2)
cis-3-(Carboxy-ethyl)-3,5-cyclo-hexadiene-1,2-diol (C11588, C9H12O4)

[Substrate-product pairs]
NAD+ / NADH (RC00001)
Phenylpropanoate / cis-3-(Carboxy-ethyl)-3,5-cyclo-hexadiene-1,2-diol (RC00098)

[Pathways]
Phenylalanine metabolism (map00360)
Metabolic pathways (map01100)
Microbial metabolism in diverse environments (map01120)
Degradation of aromatic compounds (map01220)

[Enzymes]
3-phenylpropanoate dioxygenase (EC 1.14.12.19)

[Orthologs]
3-phenylpropionate/trans-cinnamate dioxygenase ferredoxin reductase component (hcaD, K00529): E. coli hcaD
3-phenylpropionate/trans-cinnamate dioxygenase subunit alpha (hcaE, hcaA1, K05708): E. coli hcaE
3-phenylpropionate/trans-cinnamate dioxygenase subunit beta (hcaF, hcaA2, K05709): E. coli hcaF
3-phenylpropionate/trans-cinnamate dioxygenase ferredoxin component (hcaC, K05710): E. coli hcaC

[Comment]
HcaA1 HcaA2 HcaC HcaD

[Cross-references]
RHEA: 20360
